Reaction class: C1y-C8y:*-*:C5x+N1c+N1x-C8y+N4y+N4x; C5x-C8y:O5x+*-*+C8y:C1y+N1y-C8y+N4y; N1b-N4y:*-C8y:C1a+C5a-C1a+C8y
KEGG reaction class RC02107 (atom-type changes at the reaction centre, the different atoms and the matched atoms)

Substrate-product pairs:
- 1,3,7-Trimethyluric acid / 3,6,8-Trimethylallantoin

Reactions:
- 1,3,7-Trimethyluric acid + Oxygen + 2 H2O <=> 3,6,8-Trimethylallantoin + CO2 + Hydrogen peroxide (R07981)

Pathways:
- Caffeine metabolism (rn00232)
- Microbial metabolism in diverse environments (rn01120)

Orthologs:
- urate oxidase [EC:1.7.3.3] (K00365)
- urate oxidase / 2-oxo-4-hydroxy-4-carboxy-5-ureidoimidazoline decarboxylase [EC:1.7.3.3 4.1.1.97] (K16838)
